EC 2.7.7.6: DNA-directed RNA polymerase (BRENDA) (part 9 of 10)
Reaction: nucleoside triphosphate + RNAn = diphosphate + RNAn+1

Protein in Spbetavirus SPbeta: yonO (O64076) [Forrest 2017]
Function in Spbetavirus SPbeta: evolution (YonO and related proteins present in various bacteria and bacteriophages have diverged from msRNAPs before the Last Universal Common Ancestor, and, thus, may resemble the single-subunit ancestor of all multi-subunit RNA polymerases) [Forrest 2017]; physiological function (the enzyme specifically transcribes its late genes of Bacillus phage SPbeta) [Forrest 2017]
Names used in Spbetavirus SPbeta: DNA-dependent RNA polymerase [Forrest 2017]; RNAP [Forrest 2017]; YonO [Forrest 2017]

Protein in Bos taurus: studied in [Weaver 1971, Jacob 1973, Steinberg 1990]
Substrates and products in Bos taurus: nucleoside triphosphate + RNAn -> diphosphate + RNAn+1 (the enzyme requires DNA as template) [Weaver 1971, Jacob 1973, Steinberg 1990]
Inhibitors (-) in Bos taurus: Tagetitoxin (no inhibition of calf thymus RNA polymerase II) [Steinberg 1990]
Specific activity in Bos taurus: 0.05 µmol/min/mg [Weaver 1971]
Source tissue in Bos taurus: thymus [Weaver 1971, Steinberg 1990]

Protein in Vaccinia virus: studied in [Mohamed 2000]; OPG066 (P21603) (P21603: DNA-directed RNA polymerase 30 kDa polypeptide) [Mirzakhanyan 2017]
Natural substrates and products in Vaccinia virus: nucleoside triphosphate + RNAn -> diphosphate + RNAn+1 (nucleoside triphosphate phosphohydrolase I binds to the H4L subunit of virion RNA polymerase. These observation provides an explanation that UUUUUNU-dependent transcription termination is restricted to early genes, whose transcription is catalyzed by the H4L-containing virion RNA polymerase) [Mohamed 2000]
Substrates and products in Vaccinia virus: nucleoside triphosphate + RNAn -> diphosphate + RNAn+1 (the enzyme requires DNA as template) [Mohamed 2000]
Names used in Vaccinia virus: DNA-dependent RNA polymerase [Mirzakhanyan 2017]

Protein in Corynebacterium glutamicum / Gordonia rubripertincta / Micrococcus luteus / Mycolicibacterium phlei: studied in [Menche 2009]
Inhibitors (-) in Corynebacterium glutamicum / Gordonia rubripertincta / Micrococcus luteus / Mycolicibacterium phlei: etnangien (from the myxobacterium Sorangium cellulosum, a poly-unsaturated 22-membered polyketide macrolide, inhibits bacterial RNA polymerase, shows no cross-resistance to rifampicin) [Menche 2009]; etnangien methyl ester [Menche 2009]; synthesis of simplified etnangien analogues and analysis of their antimicrobial activities, overview [Menche 2009]
Names used in Corynebacterium glutamicum / Gordonia rubripertincta / Micrococcus luteus / Mycolicibacterium phlei: RNA polymerase [Menche 2009]

Protein in Inovirus M13: studied in [Zenkin 2008]
Natural substrates and products in Inovirus M13: multisubunit RNA polymerase transcribes DNA, but is also known to synthesize DNA replication primers in the replication system, a function that is commonly performed by primases, mechanism of primer synthesis by RNA polymerase and comparison to the mechanism of both types of primases, overview [Zenkin 2008]; nucleoside triphosphate + RNAn -> diphosphate + RNAn+1 (minimal M13 origin hairpin is bound in the RNAP core channel normally occupied by dsDNA downstream of the transcription initiation start site, the sigma subunit is not required for initiation of RNA synthesis but it is essential for escape into productive elongation, RNAP recognition of the M13 ori and mechanism of RNA synthesis during transcription, detailed overview. During transcription elongation, RNAP can processively synthesize RNAs for thousands of nt. Mechanism of priming on dsDNA, overview) [Zenkin 2008]
Substrates and products in Inovirus M13: nucleoside triphosphate + RNAn -> diphosphate + RNAn+1 [Zenkin 2008]
Names used in Inovirus M13: RNA polymerase [Zenkin 2008]

Protein in Thermococcus kodakarensis: studied in [Hirata 2009]
Metals and ions in Thermococcus kodakarensis: the Thermococcus RNA polymerase does not contain iron-sulfur cluster binding motifs [Hirata 2009]
Activators (+) in Thermococcus kodakarensis: the archaeal Pol II-like transcription apparatus requires the general transcription factors TBP, TFB, TFE and TFS [Hirata 2009]
Names used in Thermococcus kodakarensis: RNA polymerase [Hirata 2009]; RNAP [Hirata 2009]

Protein in Panorpa communis: scorpionfly, collected in June in the village of Toksovo, Leningrad region, Russia [Batalova 2009]
Localisation in Panorpa communis: nucleus (interchromatin granule clusters are the storage sites for the components of RNA polymerase II holoenzyme and other factors of RNA pol II transcription, such as CBP/p300, TATA-binding protein, and basal transcription factors TFIID and TFIIH, in transcriptionally inert oocytes, overview) [Batalova 2009]
Source tissue in Panorpa communis: oocyte [Batalova 2009]
Names used in Panorpa communis: Pol II [Batalova 2009]; RNA polymerase II [Batalova 2009]

Protein in Zea mays: studied in [Erhard Jr. 2009]
Function in Zea mays: physiological function (the enzyme from Zea mays exhibits a role in genome-wide and small RNA-associated gene silencing, but is not essential for the plant, PolIV is involved in paramutation, an inherited epigenetic change facilitated by an interaction of two alleles, overview) [Erhard Jr. 2009]
Names used in Zea mays: DNA-dependent RNA polymerase [Erhard Jr. 2009]; Pol IV (RNA polymerase complex) [Erhard Jr. 2009]; Pol V (RNA polymerase complex) [Erhard Jr. 2009]

Protein in Oryctolagus cuniculus: studied in [Krueger 1990]
Substrates and products in Oryctolagus cuniculus: nucleoside triphosphate + RNAn -> diphosphate + RNAn+1 (the enzyme requires DNA as template) [Krueger 1990]
Inhibitors (-) in Oryctolagus cuniculus: no inhibition by NEM and iodoacetamide [Krueger 1990]
Source tissue in Oryctolagus cuniculus: thymus [Krueger 1990]

Protein in Xenopus laevis: studied in [Steinberg 1990]
Substrates and products in Xenopus laevis: nucleoside triphosphate + RNAn -> diphosphate + RNAn+1 (the enzyme requires DNA as template) [Steinberg 1990]
Inhibitors (-) in Xenopus laevis: Tagetitoxin (inhibition of RNA polymerase III) [Steinberg 1990]
Source tissue in Xenopus laevis: oocyte [Steinberg 1990]

Protein in Thermus thermophilus HB8 / ATCC 27634 / DSM 579: HB8 [Wnendt 1990, Xue 2000]
Natural substrates and products in Thermus thermophilus HB8 / ATCC 27634 / DSM 579: nucleoside triphosphate + RNAn -> diphosphate + RNAn+1 (the enzyme can bind to DNA containing the lambdaPR promoter, form an open complex and initiate transcription in a temperature-dependent manner. The organism relies on the high temperature of its environment to provide the thermal energy required to stimulate open promoter complex formation, initiate transcription, and facilitate the conformational changes in RNA polymerase that results in nucleotide incorporation) [Xue 2000]
Substrates and products in Thermus thermophilus HB8 / ATCC 27634 / DSM 579: nucleoside triphosphate + RNAn -> diphosphate + RNAn+1 (calf thymus DNA as template) [Wnendt 1990]; nucleoside triphosphate + RNAn -> diphosphate + RNAn+1 (the enzyme requires DNA as template) [Wnendt 1990, Xue 2000]

Protein in Gallus gallus: studied in [Kaarbo 2000]
Substrates and products in Gallus gallus: nucleoside triphosphate + RNAn -> diphosphate + RNAn+1 (the enzyme requires DNA as template) [Kaarbo 2000]
Source tissue in Gallus gallus: heart primordium [Kaarbo 2000]
Cloning in Gallus gallus: isolation and characterisation of a cDNA encoding the RNA polymerase common subunit RPB6 [Kaarbo 2000]

Protein in Pyrococcus sp.: studied in [Waege 2010]
Cloning in Pyrococcus sp.: overexpression of His6-tagged subunit D of the RNA polymerase. A shuttle expression vector system for Pyrococcus furiosus and Escherichia coli is described allowing the regulated expression of proteins in Pyrococcus. A shuttle vector of Pyrococcus abyssi is redesigned using the overexpression of the HMG-CoA reductase as a selection marker which confers resistance to the antibiotic simvastatin [Waege 2010]
Names used in Pyrococcus sp.: RNAP [Waege 2010]; RpoD (subunit D of RNA polymerase) [Waege 2010]

Protein in Sulfolobus acidocaldarius DSM 639: studied in [Prangishvilli 1982, Pühler 1989b]; rpo5 (P11521) (subunit H) [Klenk 1992]
Natural substrates and products in Sulfolobus acidocaldarius DSM 639: nucleoside triphosphate + RNAn -> diphosphate + RNAn+1 [Pühler 1989b]
Substrates and products in Sulfolobus acidocaldarius DSM 639: nucleoside triphosphate + RNAn -> diphosphate + RNAn+1 (DNA-template dependent reaction. The best of the templates is phiH DNA, whereas T7 and T4 DNA are comparatively inactive and P2 DNA is a very weak template) [Prangishvilli 1982]

Protein in Bombyx mori: studied in [Steinberg 1990]
Substrates and products in Bombyx mori: nucleoside triphosphate + RNAn -> diphosphate + RNAn+1 (the enzyme requires DNA as template) [Steinberg 1990]
Inhibitors (-) in Bombyx mori: Tagetitoxin (inhibition of RNA polymerase III) [Steinberg 1990]

Protein in Lymphocystis disease virus 1: Q83066 (the nucleotide sequence of a part, 8334 bp, of the EcoRI fish lymphocystis disease virus DNA fragment B, between the EcoRI site and 259 nucleotides downstream from the second PstI site has been deposited in GenBank accession number: L34213) [Müller 1995]
Substrates and products in Lymphocystis disease virus 1: nucleoside triphosphate + RNAn -> diphosphate + RNAn+1 (the enzyme requires DNA as template) [Müller 1995]
Subunits in Lymphocystis disease virus 1: the gene locus for the largest subunit is identified and its primary structure is determined [Müller 1995]

Protein in Vaccinia virus WR: studied in [Mohamed 2000]
Natural substrates and products in Vaccinia virus WR: nucleoside triphosphate + RNAn -> diphosphate + RNAn+1 (nucleoside triphosphate phosphohydrolase I binds to the H4L subunit of virion RNA polymerase. These observation provides an explanation that UUUUUNU-dependent transcription termination is restricted to early genes, whose transcription is catalyzed by the H4L-containing virion RNA polymerase) [Mohamed 2000]
Substrates and products in Vaccinia virus WR: nucleoside triphosphate + RNAn -> diphosphate + RNAn+1 (the enzyme requires DNA as template) [Mohamed 2000]

Protein in Autographa californica M nucleopolyhedrovirus: studied in [Crouch 2007]
Natural substrates and products in Autographa californica M nucleopolyhedrovirus: nucleoside triphosphate + RNAn -> diphosphate + RNAn+1 (Autographa californica M nucleopolyhedrovirus transcribes genes using two DNA-directed RNA polymerases. Early genes are transcribed by the host RNA polymerase II, and late and very late genes are transcribed by a viral-encoded multisubunit RNA polymerase) [Crouch 2007]
Subunits in Autographa californica M nucleopolyhedrovirus: oligomer (the viral RNA polymerase is composed of four proteins: Late Expression Factor-4 (LEF-4), LEF-8, LEF-9, and P47. Associations are observed between LEF-9 and P47, LEF-4 and P47, and LEF-8 and P47. LEF-4 and LEF-8 do not coimmunoprecipitate but coimmunoprecipitated in the presence of P47, suggesting that they do not associate directly. A weak association is observed between LEF-4 and LEF-9. LEF-8, LEF-9, and P47 have the ability to self-associate) [Crouch 2007]

Protein in Leishmania major MHOM/IL/81/Friedlin: studied in [Martinez-Calvillo 2007]
Natural substrates and products in Leishmania major MHOM/IL/81/Friedlin: RNAP II participates in the generation of mRNAs and most of the small nuclear RNAs, while RNAP III synthesizes small essential RNAs, such as tRNAs, 5S rRNA and some snRNAs [Martinez-Calvillo 2007]
Substrates and products in Leishmania major MHOM/IL/81/Friedlin: nucleoside triphosphate + RNAn -> diphosphate + RNAn+1 [Martinez-Calvillo 2007]

Protein in Photobacterium angustum / Vibrio chagasii / Vibrio hepatarius / Vibrio natriegens / Vibrio neptunius / Vibrio parahaemolyticus / Vibrio ponticus / Vibrio rumoiensis: gene rpoB encodes the RNA polymerase beta subunit [Ki 2009]
Cloning in Photobacterium angustum / Vibrio chagasii / Vibrio hepatarius / Vibrio natriegens / Vibrio neptunius / Vibrio parahaemolyticus / Vibrio ponticus / Vibrio rumoiensis: gene rpoB encodes the RNA polymerase beta subunit, DNA and amino acid sequence determination and analysis, sequence comparisons and phylogenetic analysis of rpoB [Ki 2009]
Names used in Photobacterium angustum / Vibrio chagasii / Vibrio hepatarius / Vibrio natriegens / Vibrio neptunius / Vibrio parahaemolyticus / Vibrio ponticus / Vibrio rumoiensis: RNA polymerase [Ki 2009]

Protein in Vibrio alginolyticus: rpoB (D2SMJ0) (gene rpoB encodes the RNA polymerase beta subunit) [Ki 2009]
Cloning in Vibrio alginolyticus: gene rpoB encodes the RNA polymerase beta subunit, DNA and amino acid sequence determination and analysis, sequence comparisons and phylogenetic analysis of rpoB [Ki 2009]
Names used in Vibrio alginolyticus: RNA polymerase [Ki 2009]

Protein in Vibrio brasiliensis: rpoB (D2SMK0) (gene rpoB encodes the RNA polymerase beta subunit) [Ki 2009]
Cloning in Vibrio brasiliensis: gene rpoB encodes the RNA polymerase beta subunit, DNA and amino acid sequence determination and analysis, sequence comparisons and phylogenetic analysis of rpoB [Ki 2009]
Names used in Vibrio brasiliensis: RNA polymerase [Ki 2009]

Protein in Mycolicibacterium smegmatis mc(2)155 / ATCC 700084: studied in [China 2010]
Substrates and products in Mycolicibacterium smegmatis mc(2)155 / ATCC 700084: the RNAP purified from exponential phase shows low promoter specificity in promoter-polymerase interaction studies due to the presence of a large number of sigma factors during exponential phase and under-representation of sigma A required for house-keeping transcription [China 2010]; nucleoside triphosphate + RNAn -> diphosphate + RNAn+1 (in vitro transcription with calf thymus DNA as template) [China 2010]

Protein in 'Asclepias syriaca' phytoplasma: rpoB (S5ZC84), rpoB (S5ZYX9) (rpoB (S5ZC84): beta-subunit; gene rpoB, Asclepias syriaca from Virginia, USA; rpoB (S5ZYX9): beta-subunit; gene rpoB, Asclepias syriaca from New York, USA) [Valiunas 2013]
Function in 'Asclepias syriaca' phytoplasma: evolution (genotyping and phylogenetic analysis of gene rpoB encoding the beta subunit of the DNA-directed RNA polymerase of phytoplasmas from different plant origins, detailed overview) [Valiunas 2013]
Cloning in 'Asclepias syriaca' phytoplasma: gene rpoB, encoding the beta subunit of the DNA-directed RNA polymerase of phytoplasma, genetic structure, genotyping and phylogenetic analysis, detailed overview [Valiunas 2013]

Protein in 'Capsicum annuum' phytoplasma: rpoB (S5ZID9) (beta-subunit; gene rpoB, Capsicum annum from Serbia) [Valiunas 2013]
Function in 'Capsicum annuum' phytoplasma: evolution (genotyping and phylogenetic analysis of gene rpoB encoding the beta subunit of the DNA-directed RNA polymerase of phytoplasmas from different plant origins, detailed overview) [Valiunas 2013]
Cloning in 'Capsicum annuum' phytoplasma: gene rpoB, encoding the beta subunit of the DNA-directed RNA polymerase of phytoplasma, genetic structure, genotyping and phylogenetic analysis, detailed overview [Valiunas 2013]

Protein in 'Catharanthus roseus' phytoplasma: rpoB (S5ZYX4) (beta-subunit; gene rpoB, Catharanthus roseus from Maryland, USA) [Valiunas 2013]
Function in 'Catharanthus roseus' phytoplasma: evolution (genotyping and phylogenetic analysis of gene rpoB encoding the beta subunit of the DNA-directed RNA polymerase of phytoplasmas from different plant origins, detailed overview) [Valiunas 2013]
Cloning in 'Catharanthus roseus' phytoplasma: gene rpoB, encoding the beta subunit of the DNA-directed RNA polymerase of phytoplasma, genetic structure, genotyping and phylogenetic analysis, detailed overview [Valiunas 2013]

Protein in 'Euphorbia pulcherrima' phytoplasma: rpoB (S6A6J2) (beta-subunit; gene rpoB, Euphorbia pulcherrima from USA) [Valiunas 2013]
Function in 'Euphorbia pulcherrima' phytoplasma: evolution (genotyping and phylogenetic analysis of gene rpoB encoding the beta subunit of the DNA-directed RNA polymerase of phytoplasmas from different plant origins, detailed overview) [Valiunas 2013]
Cloning in 'Euphorbia pulcherrima' phytoplasma: gene rpoB, encoding the beta subunit of the DNA-directed RNA polymerase of phytoplasma, genetic structure, genotyping and phylogenetic analysis, detailed overview [Valiunas 2013]

Protein in 'Fragaria x ananassa' phytoplasma: rpoB (S5ZYY2) (beta-subunit; gene rpoB, Fragaria x ananassa from Lithuania) [Valiunas 2013]
Function in 'Fragaria x ananassa' phytoplasma: evolution (genotyping and phylogenetic analysis of gene rpoB encoding the beta subunit of the DNA-directed RNA polymerase of phytoplasmas from different plant origins, detailed overview) [Valiunas 2013]
Cloning in 'Fragaria x ananassa' phytoplasma: gene rpoB, encoding the beta subunit of the DNA-directed RNA polymerase of phytoplasma, genetic structure, genotyping and phylogenetic analysis, detailed overview [Valiunas 2013]

Protein in 'Gomphocarpus physocarpus' phytoplasma: rpoB (B1VAM6) (beta-subunit; gene rpoB, Gomphocarpus physocarpus from Australia) [Valiunas 2013]
Function in 'Gomphocarpus physocarpus' phytoplasma: evolution (genotyping and phylogenetic analysis of gene rpoB encoding the beta subunit of the DNA-directed RNA polymerase of phytoplasmas from different plant origins, detailed overview) [Valiunas 2013]
Cloning in 'Gomphocarpus physocarpus' phytoplasma: gene rpoB, encoding the beta subunit of the DNA-directed RNA polymerase of phytoplasma, genetic structure, genotyping and phylogenetic analysis, detailed overview [Valiunas 2013]

Protein in 'Heracleum sosnowskyi' phytoplasma: rpoB (S5ZQZ8) (beta-subunit; gene rpoB, Heracleum sosnowskyi from Lithuania) [Valiunas 2013]
Function in 'Heracleum sosnowskyi' phytoplasma: evolution (genotyping and phylogenetic analysis of gene rpoB encoding the beta subunit of the DNA-directed RNA polymerase of phytoplasmas from different plant origins, detailed overview) [Valiunas 2013]
Cloning in 'Heracleum sosnowskyi' phytoplasma: gene rpoB, encoding the beta subunit of the DNA-directed RNA polymerase of phytoplasma, genetic structure, genotyping and phylogenetic analysis, detailed overview [Valiunas 2013]

Protein in 'Lactuca sativa' phytoplasma: rpoB (Q2NJ15) (beta-subunit; gene rpoB, Lactuca sativa from Ohio, USA) [Valiunas 2013]
Function in 'Lactuca sativa' phytoplasma: evolution (genotyping and phylogenetic analysis of gene rpoB encoding the beta subunit of the DNA-directed RNA polymerase of phytoplasmas from different plant origins, detailed overview) [Valiunas 2013]
Cloning in 'Lactuca sativa' phytoplasma: gene rpoB, encoding the beta subunit of the DNA-directed RNA polymerase of phytoplasma, genetic structure, genotyping and phylogenetic analysis, detailed overview [Valiunas 2013]

Protein in 'Lycopersicon esculentum' phytoplasma: rpoB (S5ZIB8), rpoB (S5ZQY2) (rpoB (S5ZIB8): beta-subunit; gene rpoB, Lycopersicon esculentum from Arkansas, USA; rpoB (S5ZQY2): beta-subunit; gene rpoB, Lycopersicon esculentum from Japan) [Valiunas 2013]
Function in 'Lycopersicon esculentum' phytoplasma: evolution (genotyping and phylogenetic analysis of gene rpoB encoding the beta subunit of the DNA-directed RNA polymerase of phytoplasmas from different plant origins, detailed overview) [Valiunas 2013]
Cloning in 'Lycopersicon esculentum' phytoplasma: gene rpoB, encoding the beta subunit of the DNA-directed RNA polymerase of phytoplasma, genetic structure, genotyping and phylogenetic analysis, detailed overview [Valiunas 2013]

Protein in 'Malus domestica' phytoplasma: rpoB (S6A6J3) (beta-subunit; gene rpoB, Malus domestica from Germany) [Valiunas 2013]
Function in 'Malus domestica' phytoplasma: evolution (genotyping and phylogenetic analysis of gene rpoB encoding the beta subunit of the DNA-directed RNA polymerase of phytoplasmas from different plant origins, detailed overview) [Valiunas 2013]
Cloning in 'Malus domestica' phytoplasma: gene rpoB, encoding the beta subunit of the DNA-directed RNA polymerase of phytoplasma, genetic structure, genotyping and phylogenetic analysis, detailed overview [Valiunas 2013]

Protein in 'Oenothera biennis' phytoplasma: rpoB (S5ZYX7) (beta-subunit; gene rpoB, Oenothera biennis from Lithuania) [Valiunas 2013]
Function in 'Oenothera biennis' phytoplasma: evolution (genotyping and phylogenetic analysis of gene rpoB encoding the beta subunit of the DNA-directed RNA polymerase of phytoplasmas from different plant origins, detailed overview) [Valiunas 2013]
Cloning in 'Oenothera biennis' phytoplasma: gene rpoB, encoding the beta subunit of the DNA-directed RNA polymerase of phytoplasma, genetic structure, genotyping and phylogenetic analysis, detailed overview [Valiunas 2013]

Protein in 'Poa pratensis' phytoplasma: rpoB (S5ZIC5) (beta-subunit; gene rpoB, Poa pratensis from Lithuania) [Valiunas 2013]
Function in 'Poa pratensis' phytoplasma: evolution (genotyping and phylogenetic analysis of gene rpoB encoding the beta subunit of the DNA-directed RNA polymerase of phytoplasmas from different plant origins, detailed overview) [Valiunas 2013]
Cloning in 'Poa pratensis' phytoplasma: gene rpoB, encoding the beta subunit of the DNA-directed RNA polymerase of phytoplasma, genetic structure, genotyping and phylogenetic analysis, detailed overview [Valiunas 2013]

Protein in 'Prunus persica' phytoplasma: rpoB (S5ZQY9) (beta-subunit; gene rpoB, Prunus persica from Canada) [Valiunas 2013]
Function in 'Prunus persica' phytoplasma: evolution (genotyping and phylogenetic analysis of gene rpoB encoding the beta subunit of the DNA-directed RNA polymerase of phytoplasmas from different plant origins, detailed overview) [Valiunas 2013]
Cloning in 'Prunus persica' phytoplasma: gene rpoB, encoding the beta subunit of the DNA-directed RNA polymerase of phytoplasma, genetic structure, genotyping and phylogenetic analysis, detailed overview [Valiunas 2013]

Protein in 'Spiraea sp.' phytoplasma: rpoB (S5ZID2) (beta-subunit; gene rpoB, Spiraea sp. from New York, USA) [Valiunas 2013]
Function in 'Spiraea sp.' phytoplasma: evolution (genotyping and phylogenetic analysis of gene rpoB encoding the beta subunit of the DNA-directed RNA polymerase of phytoplasmas from different plant origins, detailed overview) [Valiunas 2013]
Cloning in 'Spiraea sp.' phytoplasma: gene rpoB, encoding the beta subunit of the DNA-directed RNA polymerase of phytoplasma, genetic structure, genotyping and phylogenetic analysis, detailed overview [Valiunas 2013]

Protein in 'Stellaria media' phytoplasma: S5ZC79 (beta-subunit; gene rpoB, Stellaria media from Lithuania) [Valiunas 2013]
Function in 'Stellaria media' phytoplasma: evolution (genotyping and phylogenetic analysis of gene rpoB encoding the beta subunit of the DNA-directed RNA polymerase of phytoplasmas from different plant origins, detailed overview) [Valiunas 2013]
Cloning in 'Stellaria media' phytoplasma: gene rpoB, encoding the beta subunit of the DNA-directed RNA polymerase of phytoplasma, genetic structure, genotyping and phylogenetic analysis, detailed overview [Valiunas 2013]

Protein in 'Trifolium repens' phytoplasma: rpoB (S6A6J1) (beta-subunit; gene rpoB, Trifolium repens from Canada) [Valiunas 2013]
Function in 'Trifolium repens' phytoplasma: evolution (genotyping and phylogenetic analysis of gene rpoB encoding the beta subunit of the DNA-directed RNA polymerase of phytoplasmas from different plant origins, detailed overview) [Valiunas 2013]
Cloning in 'Trifolium repens' phytoplasma: gene rpoB, encoding the beta subunit of the DNA-directed RNA polymerase of phytoplasma, genetic structure, genotyping and phylogenetic analysis, detailed overview [Valiunas 2013]

Protein in 'Zea mays' phytoplasma: rpoB (S5ZC71) (beta-subunit; gene rpoB, Zeamays from Mexico) [Valiunas 2013]
Function in 'Zea mays' phytoplasma: evolution (genotyping and phylogenetic analysis of gene rpoB encoding the beta subunit of the DNA-directed RNA polymerase of phytoplasmas from different plant origins, detailed overview) [Valiunas 2013]
Cloning in 'Zea mays' phytoplasma: gene rpoB, encoding the beta subunit of the DNA-directed RNA polymerase of phytoplasma, genetic structure, genotyping and phylogenetic analysis, detailed overview [Valiunas 2013]

Protein in Candidatus Phytoplasma mali: rpoB (B3QZH0) (beta-subunit; gene rpoB, Malus domesticus from Germany) [Valiunas 2013]
Function in Candidatus Phytoplasma mali: evolution (genotyping and phylogenetic analysis of gene rpoB encoding the beta subunit of the DNA-directed RNA polymerase of phytoplasmas from different plant origins, detailed overview) [Valiunas 2013]
Cloning in Candidatus Phytoplasma mali: gene rpoB, encoding the beta subunit of the DNA-directed RNA polymerase of phytoplasma, genetic structure, genotyping and phylogenetic analysis, detailed overview [Valiunas 2013]

Protein in Onion yellows phytoplasma: rpoB (Q6YQW3) (beta-subunit; gene rpoB, Chrysanthemum coronarium from Japan) [Valiunas 2013]
Function in Onion yellows phytoplasma: evolution (genotyping and phylogenetic analysis of gene rpoB encoding the beta subunit of the DNA-directed RNA polymerase of phytoplasmas from different plant origins, detailed overview) [Valiunas 2013]
Cloning in Onion yellows phytoplasma: gene rpoB, encoding the beta subunit of the DNA-directed RNA polymerase of phytoplasma, genetic structure, genotyping and phylogenetic analysis, detailed overview [Valiunas 2013]

Protein in Peanut witches'-broom phytoplasma: A7XDR4 (beta-subunit; gene rpoB, Arachis hypogaea from China) [Valiunas 2013]
Function in Peanut witches'-broom phytoplasma: evolution (genotyping and phylogenetic analysis of gene rpoB encoding the beta subunit of the DNA-directed RNA polymerase of phytoplasmas from different plant origins, detailed overview) [Valiunas 2013]
Cloning in Peanut witches'-broom phytoplasma: gene rpoB, encoding the beta subunit of the DNA-directed RNA polymerase of phytoplasma, genetic structure, genotyping and phylogenetic analysis, detailed overview [Valiunas 2013]

Protein in Pseudomonas putida PpY101: PpY101 [Fujita 1992]
Substrates and products in Pseudomonas putida PpY101: nucleoside triphosphate + RNAn -> diphosphate + RNAn+1 (the enzyme requires DNA as template) [Fujita 1992]

Protein in Leishmania sp. UR6: studied in [Sadhukhan 1997]
Substrates and products in Leishmania sp. UR6: nucleoside triphosphate + RNAn -> diphosphate + RNAn+1 (the enzyme requires DNA as template) [Sadhukhan 1997]

References:
[Weaver 1971] Weaver, R.F.; Blatti, S.P.; Rutter, W.J. Molecular structures of DNA-dependent RNA polymerases (II) from calf thymus and rat liver (1971), Proc. Natl. Acad. Sci. USA, 68, 2994-2999.
[Jacob 1973] Jacob, S.T. Mammalian RNA polymerases (1973), Prog. Nucleic Acid Res. Mol. Biol., 13, 93-126.
[Krueger 1990] Krueger, R.C. RNA elongation by RNA polymerase II is not inhibited by N-ethylmaleimide or iodoacetamide (1990), Arch. Biochem. Biophys., 278, 475-477.
[Steinberg 1990] Steinberg, T.H.; Mathews, D.E.; Durbin, R.D.; Burgess, R.R. Tagetitoxin: a new inhibitor of eukaryotic transcription by RNA polymerase III (1990), J. Biol. Chem., 265, 499-505.
[Wnendt 1990] Wnendt, S.; Hartmann, R.K.; Ulbrich, N.; Erdmann, V.A. Isolation and physical properties of the DNA-directed RNA polymerase from Thermus thermophilus HB8 (1990), Eur. J. Biochem., 191, 467-472.
[Fujita 1992] Fujita, M.; Amemura, A. Purification and characterization of a DNA-dependent RNA polymerase from Pseudomonas putida (1992), Biosci. Biotechnol. Biochem., 56, 1797-1800.
[Kaarbo 2000] Kaarbo, M.; Crane, D.I.; Murrell, W.G. Isolation and characterisation of a chick cDNA encoding the RNA polymerase common subunit RPB6 (2000), DNA Seq., 11, 155-162.
[Sadhukhan 1997] Sadhukhan, P.K.; Cgakraborty, A.K.; Dasgupta, A.; Majumder, H.K. Chromatographic separation of DNA dependent RNA polymerases and molecular properties of RNA polymerase II from a Leishmania spp (1997), Mol. Cell. Biochem., 171, 105-114.
[Müller 1995] Müller, M.; Schnitzler, P.; Koonin, E.V.; Darai, G. Identification and properties of the largest subunit of the DNA-dependent RNA polymerase of fish lymphocystis disease virus: dramatic difference in the domain organization in the family Iridoviridae (1995), J. Gen. Virol., 76, 1099-1107.
[Xue 2000] Xue, Y.; Hogan, B.P.; Erie, D.A. Purification and initial characterization of RNA polymerase from Thermus thermophilus strain HB8 (2000), Biochemistry, 39, 14356-14362.
[Mohamed 2000] Mohamed, M.R.; Niles, E.G. Interaction between nucleoside triphosphate phosphohydrolase I and the H4L subunit of the viral RNA polymerase is required for vaccinia virus early gene transcript release (2000), J. Biol. Chem., 275, 25798-25804.
[Crouch 2007] Crouch, E.A.; Cox, L.T.; Morales, K.G.; Passarelli, A.L. Inter-subunit interactions of the Autographa californica M nucleopolyhedrovirus RNA polymerase (2007), Virology, 367, 265-274.
[Martinez-Calvillo 2007] Martinez-Calvillo, S.; Saxena, A.; Green, A.; Leland, A.; Myler, P.J. Characterization of the RNA polymerase II and III complexes in Leishmania major (2007), Int. J. Parasitol., 37, 491-502.
[Menche 2009] Menche, D.; Li, P.; Irschik, H. Design, synthesis and biological evaluation of simplified analogues of the RNA polymerase inhibitor etnangien (2009), Bioorg. Med. Chem. Lett., 20, 939-941.
[Zenkin 2008] Zenkin, N.; Severinov, K. RNA polymerase - The third class of primases (2008), Cell. Mol. Life Sci., 65, 2280-2288.
[Hirata 2009] Hirata, A.; Murakami, K.S. Archaeal RNA polymerase (2009), Curr. Opin. Struct. Biol., 19, 724-731.
[Batalova 2009] Batalova, F.; Parfenov, V. Factors related to RNA polymerase II transcription are localized in interchromatin granule clusters of Panorpa communis oocytes (2009), Folia Histochem. Cytobiol., 47, 123-126.
[Ki 2009] Ki, J.S.; Zhang, R.; Zhang, W.; Huang, Y.L.; Qian, P.Y. Analysis of RNA polymerase beta subunit (rpoB) gene sequences for the discriminative power of marine Vibrio species (2009), Microb. Ecol., 58, 679-691.
[China 2010] China, A.; Nagaraja, V. Purification of RNA polymerase from mycobacteria for optimized promoter-polymerase interactions (2010), Protein Expr. Purif., 69, 235-242.
[Erhard Jr. 2009] Erhard Jr., K.; Stonaker, J.; Parkinson, S.; Lim, J.; Hale, C.; Hollick, J. RNA polymerase IV functions in paramutation in Zea mays (2009), Science, 323, 1201-1205.
[Waege 2010] Waege, I.; Schmid, G.; Thumann, S.; Thomm, M.; Hausner, W. Shuttle vector-based transformation system for Pyrococcus furiosus (2010), Appl. Environ. Microbiol., 76, 3308-3313.
[Prangishvilli 1982] Prangishvilli, D.; Zillig, W.; Gierl, A.; Biesert, L.; Holz, I. DNA-dependent RNA polymerase of thermoacidophilic archaebacteria (1982), Eur. J. Biochem., 122, 471-477.
[Pühler 1989b] Pühler, G.; Leffers, H.; Gropp, F.; Palm, P.; Klenk, H.P.; Lottspeich, F.; Garrett, R.A.; Zillig, W. Archaebacterial DNA-dependent RNA polymerases testify to the evolution of the eukaryotic nuclear genome (1989), Proc. Natl. Acad. Sci. USA, 86, 4569-4573.
[Klenk 1992] Klenk, H.P.; Palm, P.; Lottspeich, F.; Zillig, W. Component H of the DNA-dependent RNA polymerases of Archaea is homologous to a subunit shared by the three eucaryal nuclear RNA polymerases (1992), Proc. Natl. Acad. Sci. USA, 89, 407-410.
[Valiunas 2013] Valiunas, D.; Jomantiene, R.; Davis, R.E. Evaluation of the DNA-dependent RNA polymerase beta-subunit gene (rpoB) for phytoplasma classification and phylogeny (2013), Int. J. Syst. Evol. Microbiol., 63, 3904-3914.
[Mirzakhanyan 2017] Mirzakhanyan, Y.; Gershon, P.D. Multisubunit DNA-dependent RNA polymerases from Vaccinia Virus and other nucleocytoplasmic large-DNA viruses impressions from the age of structure (2017), Microbiol. Mol. Biol. Rev., 81, e00010-17 .
[Forrest 2017] Forrest, D.; James, K.; Yuzenkova, Y.; Zenkin, N. Single-peptide DNA-dependent RNA polymerase homologous to multi-subunit RNA polymerase (2017), Nat. Commun., 8, 15774 .